GNAT2 (transducin) recovery mediated by the RGS9-1-Gbeta5L-RGS9BP complex_Visual perception (Human)
Organism: Homo sapiens
Type: Gene Ontology causal activity model

Steps, upstream to downstream:
1. protein-membrane adaptor activity, enabled by RGS9BP [GO_REF:0000024]
   input: RGS9 [GO_REF:0000024]; GNB5 [GO_REF:0000024]
   occurs in: cone photoreceptor disc membrane (part of retinal cone cell) [PMID 11262419, PMID 12119397]
   part of: protein localization to plasma membrane (part of photoresponse recovery) [GO_REF:0000024]
   directly positively regulates (+) step 3 (RGS9 GTPase activator activity) [GO_REF:0000024]
2. molecular function activator activity, enabled by GNB5 [GO_REF:0000024]
   input: RGS9 [GO_REF:0000024]
   occurs in: cone photoreceptor disc membrane (part of retinal cone cell) [GO_REF:0000024]
   part of: photoresponse recovery [GO_REF:0000024]
   directly positively regulates (+) step 3 (RGS9 GTPase activator activity) [GO_REF:0000024]
3. GTPase activator activity, enabled by RGS9 [PMID 14702087]
   input: GNAT2 [PMID 14702087]
   occurs in: cone photoreceptor disc membrane (part of retinal cone cell) [GO_REF:0000024]
   part of: transducin-mediated opsin signaling pathway (part of photoresponse recovery) [GO_REF:0000024]
   directly negatively regulates (-) step 4 (GNAT2 G protein activity) [PMID 14702087]
4. G protein activity, enabled by GNAT2 [PMID 12077706]
   occurs in: cone photoreceptor disc membrane (part of retinal cone cell) [PMID 2534964]
   part of: transducin-mediated opsin signaling pathway (part of visual perception) [PMID 12077706]

Gene products: GNAT2, GNB5, RGS9, RGS9BP